PAR-6-aPKC-PAR-3-Cdc42-Rac1 complex
Organism: Canis lupus familiaris
Source: CORUM 5.0

Subunits:
1. CDC42
2. PARD3
3. PARD6A
4. PRKCI
5. RAC1